MNXR200884: reaction in the MetaNetX namespace

Reaction: (5S)-5-(2-methylpropyl)-3-[(2E,6R,8E,10E,12E)-6,8,10,12-tetramethyltetradeca-2,8,10,12-tetraenoyl]-2,5-dihydro-1H-pyrrol-2-one (MNXM1129098) = (3Z)-3-[(2E,6R,8E,10E,12E)-1-hydroxy-6,8,10,12-tetramethyltetradeca-2,8,10,12-tetraen-1-ylidene]-5-(2-methylpropyl)-2,3-dihydro-1H-pyrrol-2-one (MNXM1129099)
Mass and charge balanced.
Compounds:
- (5S)-5-(2-methylpropyl)-3-[(2E,6R,8E,10E,12E)-6,8,10,12-tetramethyltetradeca-2,8,10,12-tetraenoyl]-2,5-dihydro-1H-pyrrol-2-one (MNXM1129098; chebi:169930), C26H39NO2, charge 0, SMILES C/C=C(C)/C=C(C)/C=C(\C)C[C@H](C)CC/C=C/C(=O)C1=C[C@H](CC(C)C)NC1=O
- (3Z)-3-[(2E,6R,8E,10E,12E)-1-hydroxy-6,8,10,12-tetramethyltetradeca-2,8,10,12-tetraen-1-ylidene]-5-(2-methylpropyl)-2,3-dihydro-1H-pyrrol-2-one (MNXM1129099; chebi:169931), C26H39NO2, charge 0, SMILES C/C=C(C)/C=C(C)/C=C(\C)C[C@H](C)CC/C=C/C(O)=C1\C=C(CC(C)C)NC1=O

The same reaction in each source database:
- Rhea 67292: (5S)-5-(2-methylpropyl)-3-[(2E,6R,8E,10E,12E)-6,8,10,12-tetramethyltetradeca-2,8,10,12-tetraenoyl]-2,5-dihydro-1H-pyrrol-2-one = (3Z)-3-[(2E,6R,8E,10E,12E)-1-hydroxy-6,8,10,12-tetramethyltetradeca-2,8,10,12-tetraen-1-ylidene]-5-(2-methylpropyl)-2,3-dihydro-1H-pyrrol-2-one
